A compound

## Properties
  Formula: C19H20FNO3
  Exact mass: 329.1427
  Mol weight: 329.36

This compound is Paroxetine.
KEGG compound C07415

## Comment
  Same as: D02362

## Cross-references
  CAS: 61869-08-7
  PubChem: 9619
  ChEBI: 7936
  PDB-CCD: 8PR[PDBj]
  J-GLOBAL: J259.859K
